# acetyl-CoA:hydrazine N-acetyltransferase
KEGG reaction R11902

Equation:
Acetyl-CoA + Hydrazine <=> CoA + Acetylhydrazine

Compounds:
* CoA (C00010, C21H36N7O16P3S)
* Acetyl-CoA (C00024, C23H38N7O17P3S)
* Hydrazine (C05361, N2H4)
* Acetylhydrazine (C07447, C2H6N2O)

Substrate-product pairs:
* CoA / Acetyl-CoA (RC00004)
* Hydrazine / Acetylhydrazine (RC03504)

Pathways:
* Drug metabolism - other enzymes (map00983)

Enzymes:
* arylamine N-acetyltransferase (EC 2.3.1.5)

Orthologs:
* arylamine N-acetyltransferase (nat, K00622): human NAT2, NAT1
